Indolin-2-one (cpd09084) in ModelSEED biochemistry

formula C8H7NO, charge 0, mass 133.0; SMILES Oc1cc2ccccc2[nH]1; InChIKey JHFAEUICJHBVHB-UHFFFAOYSA-N

Synonyms: 1,3-dihydro-2H-indol-2-one; 1,3-dihydroindol-2-one; 2-indolinone; 2-oxindole; 2-oxoindole; indolin-2(1H)-one; oxindole

KEGG C12312; MetaCyc CPD-6361; ChEBI 31697

Formed in:
- NADPH + O2 + H+ + indol => H2O + NADP + Indolin-2-one (rxn05113, EC 1.14.13.137)
- O2 + H+ + indol + NADH-P-OR-NOP <=> H2O + Indolin-2-one + NAD-P-OR-NOP (rxn24186, EC 1.14.13.137)
- NADH + O2 + H+ + indol => H2O + NAD + Indolin-2-one (rxn37271, EC 1.14.13.137)
- O2 + indol + Reduced flavin <=> H2O + H+ + Indolin-2-one + Flavin (rxn43876, EC 1.14.14.153)
- H2O2 + indol => H2O + Indolin-2-one (rxn47545)
- O2 + indol + reduced [NADPH--hemoprotein reductase] <=> H2O + H+ + Indolin-2-one + oxidized [NADPH--hemoprotein reductase] (rxn50034)
Consumed in:
- NADPH + O2 + H+ + Indolin-2-one => H2O + NADP + Dioxindole (rxn05130, EC 1.14.13.138)
- O2 + H+ + Indolin-2-one + NADH-P-OR-NOP <=> H2O + Dioxindole + NAD-P-OR-NOP (rxn24188, EC 1.14.13.138)
- NADH + O2 + H+ + Indolin-2-one => H2O + NAD + Dioxindole (rxn37272, EC 1.14.13.138)
- O2 + Indolin-2-one + Reduced flavin <=> H2O + H+ + Dioxindole + Flavin (rxn41995, EC 1.14.14.157)
- O2 + Indolin-2-one + reduced [NADPH--hemoprotein reductase] <=> H2O + H+ + Dioxindole + oxidized [NADPH--hemoprotein reductase] (rxn50035)